Cadmium Chloride
Meleagris gallopavo, Comparative Toxicogenomics Database, MeSH D019256

Effects on cell and tissue processes:
- Cadmium Chloride results in decreased adenylate cyclase activity, in Erythrocytes (PMID 1018066)
- Dimercaprol inhibits the reaction [Cadmium Chloride results in decreased adenylate cyclase activity], in Erythrocytes (PMID 1018066)
